Caption: Proposed signaling pathway showing Nrf2/LASS2 regulation of the progression of endometrial cancer and progestin response. There is a feedback loop between Nrf2 signaling pathways and high levels of estrogen. Decreased Nrf2 contributes to enhanced progestin sensitivity, type I endometrial cancer patients with higher Nrf2 expression are at greater risk for disease progression.
Paper: LASS2 mediates Nrf2-driven progestin resistance in endometrial cancer. Bin Yang, et al. Am J Transl Res. 2021;13(3):1280-1289. PMC8014362, Figure 7
Pathway figure: Proposed signaling pathway showing Nrf2/LASS2 regulation of the progression of endometrial cancer and progestin response
